Text mining of the figure suggests these Homo sapiens genes: TFAM, MTOR, MFN1, MFN2, OPA1, PINK1, OPTN

Caption: The key molecular mechanisms governing mitochondrial dynamics, biogenesis, and mitophagy. Mitochondrial biogenesis is regulated by the AMPK-PGC-1α-NRF1/2-TFAM signaling pathway, which promotes the formation of new mitochondria. Mitochondrial dynamics involve a balance between fission and fusion processes. Fission, mediated by Drp1, facilitates mitochondrial division, which is crucial for quality control and cellular energy demands. Fusion, regulated by MFN1, MFN2, and OPA1, supports mitochondrial network integrity and functional maintenance. Mitophagy, a selective form of autophagy, is triggered by a reduction in mitochondrial membrane potential (ΔΨm↓) and involves key regulators such as PINK1, Parkin, NDP52, OPTN, and NIX, leading to lysosomal degradation of damaged mitochondria. The mTOR pathway negatively regulates both fission and mitophagy, thereby influencing mitochondrial turnover and homeostasis. Created in https://BioRender.com
Paper: Mitochondrial quality control in hematopoietic stem cells: mechanisms, implications, and therapeutic opportunities. Yun Liao, et al. Stem Cell Res Ther. 2025;16(NA). PMC12001479, F4
Pathway figure: Key molecular mechanisms governing mitochondrial dynamics, biogenesis, and mitophagy
